A compound

## Properties
* Formula: C23H22F7IN2O4S
* Exact mass: 682.0233
* Mol weight: 682.39

## Classification
* Pesticides > Pesticides > Insecticides > Others

This compound is Flubendiamide.
KEGG compound C18520

## Cross-references
* CAS: 272451-65-7
* PubChem: 124489194
* ChEBI: 38798
